One subsystem of iIT341, a genome-scale metabolic model of Helicobacter pylori 26695: 10 reactions and 8 genes.

1. D-alanine-D-alanine ligase (reversible), EC 6.3.2.4
   2 D-Alanine + ATP <-> ADP + D-Alanyl-D-alanine + H+ + Phosphate  (cytosol)
   Genes: ddl [HP0738]

2. UDP-N-acetylmuramoyl-L-alanyl-D-glutamyl-meso-2,6-diaminopimeloyl-D-alanyl-D-alanine synthetase, EC 6.3.2.10
   D-Alanyl-D-alanine + ATP + UDP-N-acetylmuramoyl-L-alanyl-D-gamma-glutamyl-meso-2,6-diaminopimelate -> ADP + H+ + Phosphate + UDP-N-acetylmuramoyl-L-alanyl-D-glutamyl-meso-2,6-diaminopimeloyl-D-alanyl-D-alanine  (cytosol)
   Genes: HP0740

3. Phospho-N-acetylmuramoyl-pentapeptide-transferase (meso-2,6-diaminopimelate), EC 2.7.8.13
   Undecaprenyl phosphate + UDP-N-acetylmuramoyl-L-alanyl-D-glutamyl-meso-2,6-diaminopimeloyl-D-alanyl-D-alanine -> Undecaprenyl-diphospho-N-acetylmuramoyl-L-alanyl-D-glutamyl-meso-2,6-diaminopimeloyl-D-alanyl-D-alanine + UMP  (cytosol)
   Genes: mraY [HP0493]

4. UDP-N-acetylglucosamine-N-acetylmuramyl-(pentapeptide)pyrophosphoryl-undecaprenol N-acetylglucosamine transferase, EC 2.4.1.227
   UDP-N-acetyl-D-glucosamine + Undecaprenyl-diphospho-N-acetylmuramoyl-L-alanyl-D-glutamyl-meso-2,6-diaminopimeloyl-D-alanyl-D-alanine -> H+ + Undecaprenyl-diphospho-N-acetylmuramoyl-(N-acetylglucosamine)-L-ala-D-glu-meso-2,6-diaminopimeloyl-D-ala-D-ala + UDP  (cytosol)
   Genes: murG [HP1155]

5. Peptidoglycan subunit synthesis
   Undecaprenyl-diphospho-N-acetylmuramoyl-(N-acetylglucosamine)-L-ala-D-glu-meso-2,6-diaminopimeloyl-D-ala-D-ala -> H+ + Peptidoglycan subunit of Escherichia coli + Undecaprenyl diphosphate  (cytosol)

6. Undecaprenyl-diphosphatase
   H2O + Undecaprenyl diphosphate -> H+ + Phosphate + Undecaprenyl phosphate  (cytosol)

7. N-acetylmuramoyl-L-alanine amidase, EC 3.5.1.28
   N-Acetyl-D-muramoyl-L-alanine + H2O -> N-Acetyl-D-muramoate + L-Alanine  (cytosol)
   Genes: HP0772

8. UDP-N-acetylmuramoyl-L-alanine synthetase, EC 6.3.2.8
   L-Alanine + ATP + UDP-N-acetylmuramate -> ADP + H+ + Phosphate + UDP-N-acetylmuramoyl-L-alanine  (cytosol)
   Genes: murC [HP0623]

9. UDP-N-acetylmuramoyl-L-alanyl-D-glutamate synthetase, EC 6.3.2.9
   ATP + D-Glutamate + UDP-N-acetylmuramoyl-L-alanine -> ADP + H+ + Phosphate + UDP-N-acetylmuramoyl-L-alanyl-D-glutamate  (cytosol)
   Genes: murD [HP0494]

10. UDP-N-acetylmuramoyl-L-alanyl-D-glutamyl-meso-2,6-diaminopimelate synthetase, EC 6.3.2.13
   Meso-2,6-Diaminoheptanedioate + ATP + UDP-N-acetylmuramoyl-L-alanyl-D-glutamate -> ADP + H+ + Phosphate + UDP-N-acetylmuramoyl-L-alanyl-D-gamma-glutamyl-meso-2,6-diaminopimelate  (cytosol)
   Genes: murE [HP1494]

Genes: ddl, HP0772, mraY, murE, murG, murD, murC, HP0740

Subsystem: Peptidoglycan Biosynthesis